Pathway figure: Proteomic Analysis of Retinal Mitochondria-Associated ER Membranes Identified Novel Proteins of Retinal Degeneration in Long-Term Diabetes
Paper: Proteomic Analysis of Retinal Mitochondria-Associated ER Membranes Identified Novel Proteins of Retinal Degeneration in Long-Term Diabetes. Joshua J. Wang, et al. Cells. 2022 Sep;11(18):2819. PMC9497316, F8
Candidate Homo sapiens genes, from OCR of the figure and alias matching: CRYGD, CRYBA2, CRYBB3, CP, CRYAB, MERTK, CLCN3, KDR, TGFBI, CASP9
Candidate Mus musculus genes, from OCR of the figure and alias matching: Crygd, Cryba2, Crybb3, Cp, Cryab, Mertk, Clcn3, Kdr, Tgfbi, Casp9

Caption: Interaction maps of MAM proteins and associated eye pathologies and canonical DR-related signaling pathways. MAM proteins with notable associations with specific signaling pathways and eye pathology underlying DR were selected from the 179 altered MAM proteins in the Type 1 diabetic condition. (A) Eight crystallin proteins and VCAM1 were notably identified as having associations with MAF. VCAM1 and several specific crystallin proteins (CRYAB, CRYAA/CRYAA2) were found to have numerous ties to the onset of various eye pathologies. (B) LGALS3 is a key MAM protein that is associated with processes of retinal degeneration via multiple specific protein-protein interactions. The functional networks were generated through IPA. Figure legend displays molecules and function symbol types and colors. Lighter shades of red, green, and blue represent decreased intensities of up-regulation, down-regulation, and inhibition, respectively. MAM: Mitochondria-associated ER membrane, IPA: Ingenuity pathway analysis, VCAM-1: Vascular cell adhesion molecule 1, MAF: MAF bZIP transcription factor, CRYAA: Crystallin alpha A, CRYAA: Crystallin alpha B, CRYAA2: Crystallin alpha A2, LGAL3: Galectin 3.
